CDK:DDK:Mcm10:pre-replicative complex (CDK:DDK:Mcm10:pre-replicative complex [nucleoplasm])
Signalling relations curated in SPIKE. Organism: Homo sapiens.
Generated from Reactome CDK_DDK_Mcm10_pre_replicative_complex__nucleoplasm_1

- Complex with members: Mcm10:active pre-replicative complex, CDK2, DDK